Resveratrol (part 28 of 38)
Homo sapiens, Comparative Toxicogenomics Database, MeSH D000077185

- [Plant Extracts co-treated with Resveratrol] results in decreased expression of SPATA31D1 mRNA (PMID 23557933)
- [Plant Extracts co-treated with Resveratrol] results in decreased expression of SPATA31E1 mRNA (PMID 23557933)
- [Coumestrol co-treated with Resveratrol] results in decreased expression of SPATA7 mRNA (PMID 19167446)
- [Plant Extracts co-treated with Resveratrol] results in increased expression of SPATA7 mRNA (PMID 23557933)
- [Plant Extracts co-treated with Resveratrol] results in decreased expression of SPATA8 mRNA (PMID 23557933)
- [Plant Extracts co-treated with Resveratrol] results in decreased expression of SPATC1 mRNA (PMID 23557933)
- [Plant Extracts co-treated with Resveratrol] results in decreased expression of SPATS1 mRNA (PMID 23557933)
- [Plant Extracts co-treated with Resveratrol] results in increased expression of SPATS2 mRNA (PMID 23557933)
- [Coumestrol co-treated with Resveratrol] results in increased expression of SPC24 mRNA (PMID 19167446)
- [Coumestrol co-treated with Resveratrol] results in increased expression of SPC25 mRNA (PMID 19167446)
- [Coumestrol co-treated with Resveratrol] results in decreased expression of SPDEF mRNA (PMID 19167446)
- [Coumestrol co-treated with Resveratrol] results in increased expression of SPDL1 mRNA (PMID 19167446)
- [Plant Extracts co-treated with Resveratrol] results in decreased expression of SPDYE4 mRNA (PMID 23557933)
- [Plant Extracts co-treated with Resveratrol] results in decreased expression of SPDYE8 mRNA (PMID 23557933)
- [Plant Extracts co-treated with Resveratrol] results in decreased expression of SPEG mRNA (PMID 23557933)
- [Plant Extracts co-treated with Resveratrol] results in decreased expression of SPEM1 mRNA (PMID 23557933)
- [Plant Extracts co-treated with Resveratrol] results in increased expression of SPG11 mRNA (PMID 23557933)
- Resveratrol affects the localization of and results in decreased activity of SPHK1 protein (PMID 26045781)
- [Resveratrol affects the localization of and results in decreased activity of SPHK1 protein] which results in decreased abundance of sphingosine 1-phosphate (PMID 26045781)
- [Resveratrol affects the localization of and results in decreased activity of SPHK1 protein] which results in increased abundance of Ceramides (PMID 26045781)
- [Plant Extracts co-treated with Resveratrol] results in decreased expression of SPHK2 mRNA (PMID 23557933)
- [Plant Extracts co-treated with Resveratrol] results in increased expression of SPIN3 mRNA (PMID 23557933)
- [Coumestrol co-treated with Resveratrol] results in increased expression of SPIN4 mRNA (PMID 19167446)
- [Plant Extracts co-treated with Resveratrol] results in decreased expression of SPIRE2 mRNA (PMID 23557933)
- [Plant Extracts co-treated with Resveratrol] results in decreased expression of SPMIP6 mRNA (PMID 23557933)
- [Plant Extracts co-treated with Resveratrol] results in decreased expression of SPMIP8 mRNA (PMID 23557933)
- [Plant Extracts co-treated with Resveratrol] results in decreased expression of SPMIP9 mRNA (PMID 23557933)
- [Plant Extracts co-treated with Resveratrol] results in decreased expression of SPNS2 mRNA (PMID 23557933)
- [Plant Extracts co-treated with Resveratrol] results in increased expression of SPOP mRNA (PMID 23557933)
- [Plant Extracts co-treated with Resveratrol] results in increased expression of SPOPL mRNA (PMID 23557933)
- [Calcitriol co-treated with Resveratrol] results in increased expression of SPP1 mRNA (PMID 16267019)
- Resveratrol inhibits the reaction [Oxalic Acid results in increased expression of SPP1 mRNA] (PMID 24145091)
- [Plant Extracts co-treated with Resveratrol] results in decreased expression of SPPL2C mRNA (PMID 23557933)
- [Plant Extracts co-treated with Resveratrol] results in decreased expression of SPRR1B mRNA (PMID 23557933)
- [Plant Extracts co-treated with Resveratrol] results in decreased expression of SPRR4 mRNA (PMID 23557933)
- Resveratrol inhibits the reaction [Lipopolysaccharides results in increased expression of SPRY1 mRNA] (PMID 26667767)
- [Plant Extracts co-treated with Resveratrol] results in decreased expression of SPSB4 mRNA (PMID 23557933)
- PD 150606 inhibits the reaction [Resveratrol results in increased cleavage of SPTAN1 protein] (PMID 20484155)
- [Plant Extracts co-treated with Resveratrol] results in increased expression of SPTAN1 mRNA (PMID 23557933)
- [Lipopolysaccharides co-treated with Resveratrol] results in decreased expression of SPTBN1 mRNA (PMID 26667767)
- [Plant Extracts co-treated with Resveratrol] results in increased expression of SPTLC2 mRNA (PMID 23557933)
- [Plant Extracts co-treated with Resveratrol] results in increased expression of SQLE mRNA (PMID 23557933)
- [Coumestrol co-treated with Resveratrol] results in decreased expression of SQOR mRNA (PMID 19167446)
- [Plant Extracts co-treated with Resveratrol] results in increased expression of SQOR mRNA (PMID 23557933)
- 3-methyladenine inhibits the reaction [Resveratrol results in increased degradation of SQSTM1 protein] (PMID 25943029)
- 6-chloro-2,3,4,9-tetrahydro-1H-carbazole-1-carboxamide inhibits the reaction [Resveratrol results in increased degradation of SQSTM1 protein] (PMID 25943029)
- Adenylyl Cyclase Inhibitors inhibits the reaction [Resveratrol results in increased degradation of SQSTM1 protein] (PMID 25943029)
- bafilomycin A1 inhibits the reaction [Resveratrol results in increased degradation of SQSTM1 protein] (PMID 24145604, 25943029)
- bafilomycin A inhibits the reaction [Resveratrol inhibits the reaction [Rotenone results in increased expression of SQSTM1 protein]] (PMID 24451142)
- Chloroquine inhibits the reaction [Resveratrol results in increased degradation of SQSTM1 protein] (PMID 25943029)
- [Resveratrol co-treated with Ammonium Chloride] results in increased expression of SQSTM1 protein (PMID 21778691)
- [Resveratrol co-treated with bafilomycin A1] results in increased expression of SQSTM1 protein (PMID 21778691)
- Resveratrol inhibits the reaction [Rotenone results in increased expression of SQSTM1 protein] (PMID 24451142)
- Resveratrol inhibits the reaction [Sirolimus results in decreased expression of SQSTM1 protein] (PMID 24304514)
- [TNF protein co-treated with Resveratrol] results in increased degradation of SQSTM1 protein (PMID 24145604)
- AG 1879 inhibits the reaction [Resveratrol results in increased phosphorylation of SRC protein] (PMID 17513867)
- Resveratrol results in decreased phosphorylation of and results in decreased activity of SRC protein (PMID 16546976)
- Resveratrol inhibits the reaction [GW 3965 results in increased expression of SREBF1 protein] (PMID 23651738)
- Resveratrol inhibits the reaction [Hydrocortisone results in increased expression of SREBF1 mRNA] (PMID 30776459)
- Resveratrol inhibits the reaction [Palmitic Acid results in increased expression of SREBF1 protein] (PMID 25943029)
- Resveratrol inhibits the reaction [T0901317 results in increased expression of SREBF1 mRNA] (PMID 23651738)
- Resveratrol inhibits the reaction [T0901317 results in increased expression of SREBF1 protein] (PMID 23651738)
- Resveratrol results in increased activity of and results in increased cleavage of SREBF1 protein (PMID 22153697)
- 25-hydroxycholesterol inhibits the reaction [Resveratrol results in increased activity of and results in increased cleavage of SREBF2 protein] (PMID 22153697)
- 25-hydroxycholesterol inhibits the reaction [Resveratrol results in increased expression of SREBF2 protein modified form] (PMID 22153697)
- Resveratrol inhibits the reaction [Caffeine results in increased expression of SREBF2 mRNA] (PMID 30825513)
- Resveratrol results in increased activity of and results in increased cleavage of SREBF2 protein (PMID 22153697)
- [Plant Extracts co-treated with Resveratrol] results in increased expression of SREK1 mRNA (PMID 23557933)
- [Plant Extracts co-treated with Resveratrol] results in decreased expression of SRF mRNA (PMID 23557933)
- [Plant Extracts co-treated with Resveratrol] results in increased expression of SRP54 mRNA (PMID 23557933)
- [Plant Extracts co-treated with Resveratrol] results in increased expression of SRP68 mRNA (PMID 23557933)
- [Plant Extracts co-treated with Resveratrol] results in increased expression of SRP9 mRNA (PMID 23557933)
- [Plant Extracts co-treated with Resveratrol] results in increased expression of SRPRA mRNA (PMID 23557933)
- [Plant Extracts co-treated with Resveratrol] results in decreased expression of SRPX2 mRNA (PMID 23557933)
- [Coumestrol co-treated with Resveratrol] results in increased expression of SRR mRNA (PMID 19167446)
- [Plant Extracts co-treated with Resveratrol] results in increased expression of SRRD mRNA (PMID 23557933)
- [Plant Extracts co-treated with Resveratrol] results in decreased expression of SRRM4 mRNA (PMID 23557933)
- [Coumestrol co-treated with Resveratrol] results in increased expression of SRSF10 mRNA (PMID 19167446)
- [Plant Extracts co-treated with Resveratrol] results in increased expression of SRSF10 mRNA (PMID 23557933)
- [Plant Extracts co-treated with Resveratrol] results in increased expression of SRSF4 mRNA (PMID 23557933)
- [Plant Extracts co-treated with Resveratrol] results in increased expression of SS18 mRNA (PMID 23557933)
- [Plant Extracts co-treated with Resveratrol] results in increased expression of SSB mRNA (PMID 23557933)
- [Plant Extracts co-treated with Resveratrol] results in decreased expression of SSBP3-AS1 mRNA (PMID 23557933)
- [Plant Extracts co-treated with Resveratrol] results in decreased expression of SSBP4 mRNA (PMID 23557933)
- [Plant Extracts co-treated with Resveratrol] results in decreased expression of SSPOP mRNA (PMID 23557933)
- [Plant Extracts co-treated with Resveratrol] results in increased expression of SSR1 mRNA (PMID 23557933)
- [Coumestrol co-treated with Resveratrol] results in increased expression of SSRP1 mRNA (PMID 19167446)
- [Plant Extracts co-treated with Resveratrol] results in decreased expression of SSTR4 mRNA (PMID 23557933)
- [Plant Extracts co-treated with Resveratrol] results in decreased expression of SSTR5 mRNA (PMID 23557933)
- [Lipopolysaccharides co-treated with Resveratrol] results in increased expression of SSTR5-AS1 mRNA (PMID 26667767)
- [Coumestrol co-treated with Resveratrol] results in increased expression of SSX2IP mRNA (PMID 19167446)
- [Plant Extracts co-treated with Resveratrol] results in decreased expression of SSX8P mRNA (PMID 23557933)
- [Plant Extracts co-treated with Resveratrol] results in increased expression of ST20 mRNA (PMID 23557933)
- [Coumestrol co-treated with Resveratrol] results in decreased expression of ST3GAL1 mRNA (PMID 19167446)
- [Plant Extracts co-treated with Resveratrol] results in decreased expression of ST3GAL1 mRNA (PMID 23557933)
- [Coumestrol co-treated with Resveratrol] results in decreased expression of ST8SIA4 mRNA (PMID 19167446)
- [Plant Extracts co-treated with Resveratrol] results in increased expression of ST8SIA4 mRNA (PMID 23557933)
- [Plant Extracts co-treated with Resveratrol] results in decreased expression of ST8SIA5 mRNA (PMID 23557933)
- [Plant Extracts co-treated with Resveratrol] results in decreased expression of STAB2 mRNA (PMID 23557933)
- [Plant Extracts co-treated with Resveratrol] results in increased expression of STAM2 mRNA (PMID 23557933)
- [Plant Extracts co-treated with Resveratrol] results in increased expression of STARD3NL mRNA (PMID 23557933)
- [Plant Extracts co-treated with Resveratrol] results in increased expression of STARD4 mRNA (PMID 23557933)
- [Plant Extracts co-treated with Resveratrol] results in increased expression of STAT1 mRNA (PMID 23557933)
- [Plant Extracts co-treated with Resveratrol] results in increased expression of STAT2 mRNA (PMID 23557933)
- 6-chloro-2,3,4,9-tetrahydro-1H-carbazole-1-carboxamide inhibits the reaction [Resveratrol inhibits the reaction [Glucose results in increased expression of STAT3 protein modified form]] (PMID 24064760)
- [Resveratrol co-treated with Bortezomib] results in decreased phosphorylation of STAT3 protein (PMID 17164350)
- [Resveratrol co-treated with nano-diamino-tetrac] results in decreased expression of and results in decreased phosphorylation of STAT3 protein (PMID 31883986)
- [Resveratrol co-treated with Thalidomide] results in decreased phosphorylation of STAT3 protein (PMID 17164350)
- Resveratrol inhibits the reaction [Glucose results in increased expression of STAT3 protein modified form] (PMID 24064760)
- Resveratrol inhibits the reaction [Lipopolysaccharides results in increased phosphorylation of STAT3 protein] (PMID 38437956)
- Resveratrol promotes the reaction [Sorafenib results in decreased phosphorylation of STAT3 protein] (PMID 26911335)
- Resveratrol results in decreased activity of and results in decreased phosphorylation of STAT3 protein (PMID 26911335, 27064016)
- Resveratrol results in decreased expression of and affects the localization of STAT3 protein modified form (PMID 25896424)
- Resveratrol results in decreased expression of and results in decreased phosphorylation of STAT3 protein (PMID 31883986)
- Resveratrol results in decreased phosphorylation of and affects the localization of STAT3 protein (PMID 17164350)
- Resveratrol results in decreased phosphorylation of and results in decreased activity of STAT3 protein (PMID 16546976, 18222423, 19796711)
- Resveratrol results in decreased phosphorylation of and results in decreased expression of STAT3 protein (PMID 24587049)
- Vanadates affects the reaction [Resveratrol results in decreased phosphorylation of STAT3 protein] (PMID 27064016)
- Vanadates inhibits the reaction [Resveratrol results in decreased phosphorylation of STAT3 protein] (PMID 26911335)
- Resveratrol promotes the reaction [Sorafenib results in decreased phosphorylation of STAT5A protein] (PMID 26911335)
- Resveratrol results in decreased activity of and results in decreased phosphorylation of STAT5A protein (PMID 26911335)
- Resveratrol promotes the reaction [Sorafenib results in decreased phosphorylation of STAT5B protein] (PMID 26911335)
- Resveratrol results in decreased activity of and results in decreased phosphorylation of STAT5B protein (PMID 26911335)
- [Plant Extracts co-treated with Resveratrol] results in increased expression of STAU2 mRNA (PMID 23557933)
- [Plant Extracts co-treated with Resveratrol] results in increased expression of STEEP1 mRNA (PMID 23557933)
- [Coumestrol co-treated with Resveratrol] results in increased expression of STIL mRNA (PMID 19167446)
- [Plant Extracts co-treated with Resveratrol] results in increased expression of STIL mRNA (PMID 23557933)
- [Plant Extracts co-treated with Resveratrol] results in increased expression of STIP1 mRNA (PMID 23557933)
- 3-aminobenzamide inhibits the reaction [Resveratrol results in increased phosphorylation of STK11 protein] (PMID 19620254)
- STK11 protein affects the reaction [Resveratrol results in decreased susceptibility to [Arachidonic Acid co-treated with Iron]] (PMID 19620254)
- STK11 protein affects the susceptibility to Resveratrol (PMID 19620254)
- [Coumestrol co-treated with Resveratrol] results in decreased expression of STK38L mRNA (PMID 19167446)
- Resveratrol inhibits the reaction [Estradiol results in increased expression of STK39 mRNA] (PMID 18586690)
- Resveratrol inhibits the reaction [Metribolone results in increased expression of STK39 mRNA] (PMID 18586690)
- [Plant Extracts co-treated with Resveratrol] results in decreased expression of STKLD1 mRNA (PMID 23557933)
- [Coumestrol co-treated with Resveratrol] results in increased expression of STMN1 mRNA (PMID 19167446)
- [Plant Extracts co-treated with Resveratrol] results in increased expression of STN1 mRNA (PMID 23557933)
- [Plant Extracts co-treated with Resveratrol] results in increased expression of STOML2 mRNA (PMID 23557933)
- [Plant Extracts co-treated with Resveratrol] results in increased expression of STRIP1 mRNA (PMID 23557933)
- [Plant Extracts co-treated with Resveratrol] results in increased expression of STRN mRNA (PMID 23557933)
- [Coumestrol co-treated with Resveratrol] results in decreased expression of STRN3 mRNA (PMID 19167446)
- [Plant Extracts co-treated with Resveratrol] results in increased expression of STRN3 mRNA (PMID 23557933)
- [Plant Extracts co-treated with Resveratrol] results in increased expression of STX10 mRNA (PMID 23557933)
- [Plant Extracts co-treated with Resveratrol] results in increased expression of STX17 mRNA (PMID 23557933)
- [Plant Extracts co-treated with Resveratrol] results in increased expression of STX18 mRNA (PMID 23557933)
- [Plant Extracts co-treated with Resveratrol] results in increased expression of STX2 mRNA (PMID 23557933)
- [Plant Extracts co-treated with Resveratrol] results in increased expression of STX3 mRNA (PMID 23557933)
- [Plant Extracts co-treated with Resveratrol] results in increased expression of STX4 mRNA (PMID 23557933)
- [Plant Extracts co-treated with Resveratrol] results in increased expression of STX7 mRNA (PMID 23557933)
- [Plant Extracts co-treated with Resveratrol] results in increased expression of SUCLA2 mRNA (PMID 23557933)
- [Plant Extracts co-treated with Resveratrol] results in increased expression of SUDS3 mRNA (PMID 23557933)
- [Plant Extracts co-treated with Resveratrol] results in increased expression of SUGP2 mRNA (PMID 23557933)
- [Plant Extracts co-treated with Resveratrol] results in increased expression of SUGT1 mRNA (PMID 23557933)
- [Coumestrol co-treated with Resveratrol] results in increased expression of SULF1 mRNA (PMID 19167446)
- SULT1A1 protein results in increased sulfation of Resveratrol (PMID 16418064)
- SULT1A1 protein SNP results in increased sulfation of Resveratrol (PMID 17293380)
- SULT1A2 protein results in increased sulfation of Resveratrol (PMID 16418064)
- SULT1A3 protein results in increased sulfation of Resveratrol (PMID 16418064)
- [Resveratrol analog results in decreased activity of SULT1E1 protein] which results in increased abundance of Estradiol (PMID 24610083)
- [Resveratrol results in decreased activity of SULT1E1 protein] which results in increased abundance of Estradiol (PMID 24610083)
- SULT1E1 protein results in increased sulfation of and results in decreased activity of Resveratrol (PMID 17293380)
- SULT1E1 protein results in increased sulfation of Resveratrol (PMID 16418064)
- [Plant Extracts co-treated with Resveratrol] results in decreased expression of SULT2B1 mRNA (PMID 23557933)
- [Plant Extracts co-treated with Resveratrol] results in increased expression of SUMF2 mRNA (PMID 23557933)
- SUMO1 protein affects the reaction [Resveratrol results in increased expression of TP53 mRNA] (PMID 29242151)
- [Plant Extracts co-treated with Resveratrol] results in increased expression of SUMO4 mRNA (PMID 23557933)
- [Plant Extracts co-treated with Resveratrol] results in increased expression of SUN1 mRNA (PMID 23557933)
- [Plant Extracts co-treated with Resveratrol] results in decreased expression of SUN5 mRNA (PMID 23557933)
- [Plant Extracts co-treated with Resveratrol] results in increased expression of SUPT16H mRNA (PMID 23557933)
- [Plant Extracts co-treated with Resveratrol] results in increased expression of SUPT6H mRNA (PMID 23557933)
- [Plant Extracts co-treated with Resveratrol] results in decreased expression of SUSD2 mRNA (PMID 23557933)
- [Plant Extracts co-treated with Resveratrol] results in decreased expression of SUSD5 mRNA (PMID 23557933)
- [Coumestrol co-treated with Resveratrol] results in increased expression of SUV39H1 mRNA (PMID 19167446)
- [Coumestrol co-treated with Resveratrol] results in increased expression of SUV39H2 mRNA (PMID 19167446)
- [Plant Extracts co-treated with Resveratrol] results in increased expression of SUZ12P1 mRNA (PMID 23557933)
- [Plant Extracts co-treated with Resveratrol] results in decreased expression of SV2B mRNA (PMID 23557933)
- [Plant Extracts co-treated with Resveratrol] results in decreased expression of SV2C mRNA (PMID 23557933)
- [Plant Extracts co-treated with Resveratrol] results in decreased expression of SVOP mRNA (PMID 23557933)
- [Coumestrol co-treated with Resveratrol] results in increased expression of SYBU mRNA (PMID 19167446)
- [Plant Extracts co-treated with Resveratrol] results in increased expression of SYF2 mRNA (PMID 23557933)
- [Plant Extracts co-treated with Resveratrol] results in increased expression of SYK mRNA (PMID 23557933)
- [Plant Extracts co-treated with Resveratrol] results in decreased expression of SYN1 mRNA (PMID 23557933)
- [Plant Extracts co-treated with Resveratrol] results in decreased expression of SYN3 mRNA (PMID 23557933)
- [Plant Extracts co-treated with Resveratrol] results in decreased expression of SYNGAP1 mRNA (PMID 23557933)
- [Coumestrol co-treated with Resveratrol] results in decreased expression of SYNGR3 mRNA (PMID 19167446)
- [Plant Extracts co-treated with Resveratrol] results in decreased expression of SYNGR4 mRNA (PMID 23557933)
- [Plant Extracts co-treated with Resveratrol] results in decreased expression of SYNPO mRNA (PMID 23557933)
- [Plant Extracts co-treated with Resveratrol] results in decreased expression of SYNPR mRNA (PMID 23557933)
- pyrrolidine dithiocarbamic acid inhibits the reaction [Resveratrol results in increased expression of SYP mRNA] (PMID 21161674)
- [Plant Extracts co-treated with Resveratrol] results in decreased expression of SYT5 mRNA (PMID 23557933)
- [Plant Extracts co-treated with Resveratrol] results in decreased expression of SYT7 mRNA (PMID 23557933)
- [Plant Extracts co-treated with Resveratrol] results in decreased expression of SYT8 mRNA (PMID 23557933)
- [Coumestrol co-treated with Resveratrol] results in decreased expression of SYTL2 mRNA (PMID 19167446)
- [Coumestrol co-treated with Resveratrol] results in increased expression of SYTL4 mRNA (PMID 19167446)
- [Coumestrol co-treated with Resveratrol] results in increased expression of SYTL5 mRNA (PMID 19167446)
- [Plant Extracts co-treated with Resveratrol] results in decreased expression of TAAR5 mRNA (PMID 23557933)
- [Plant Extracts co-treated with Resveratrol] results in decreased expression of TAAR8 mRNA (PMID 23557933)
- [Plant Extracts co-treated with Resveratrol] results in decreased expression of TACC2 mRNA (PMID 23557933)
- [Coumestrol co-treated with Resveratrol] results in increased expression of TACC3 mRNA (PMID 19167446)
- [Plant Extracts co-treated with Resveratrol] results in decreased expression of TACR2 mRNA (PMID 23557933)
- [Plant Extracts co-treated with Resveratrol] results in decreased expression of TADA3L mRNA (PMID 23557933)
- [Plant Extracts co-treated with Resveratrol] results in increased expression of TAF1 mRNA (PMID 23557933)
- [Plant Extracts co-treated with Resveratrol] results in increased expression of TAF11 mRNA (PMID 23557933)
- [Plant Extracts co-treated with Resveratrol] results in increased expression of TAF15 mRNA (PMID 23557933)
- [Plant Extracts co-treated with Resveratrol] results in increased expression of TAF1B mRNA (PMID 23557933)
- [Plant Extracts co-treated with Resveratrol] results in increased expression of TAF2 mRNA (PMID 23557933)
- [Coumestrol co-treated with Resveratrol] results in increased expression of TAF5 mRNA (PMID 19167446)
- [Plant Extracts co-treated with Resveratrol] results in increased expression of TAF5 mRNA (PMID 23557933)
- [Plant Extracts co-treated with Resveratrol] results in increased expression of TAF9 mRNA (PMID 23557933)
- [Plant Extracts co-treated with Resveratrol] results in increased expression of TANGO6 mRNA (PMID 23557933)
- [Plant Extracts co-treated with Resveratrol] results in increased expression of TAOK3 mRNA (PMID 23557933)
- [Plant Extracts co-treated with Resveratrol] results in increased expression of TARBP1 mRNA (PMID 23557933)
- [Plant Extracts co-treated with Resveratrol] results in increased expression of TARS1 mRNA (PMID 23557933)
- [Plant Extracts co-treated with Resveratrol] results in decreased expression of TAS1R1 mRNA (PMID 23557933)
- [Plant Extracts co-treated with Resveratrol] results in decreased expression of TAS1R2 mRNA (PMID 23557933)
- [Plant Extracts co-treated with Resveratrol] results in decreased expression of TAS1R3 mRNA (PMID 23557933)
- [Plant Extracts co-treated with Resveratrol] results in decreased expression of TAS2R1 mRNA (PMID 23557933)
- [Plant Extracts co-treated with Resveratrol] results in decreased expression of TAS2R38 mRNA (PMID 23557933)
- [Plant Extracts co-treated with Resveratrol] results in increased expression of TASOR2 mRNA (PMID 23557933)
- [Plant Extracts co-treated with Resveratrol] results in increased expression of TATDN2 mRNA (PMID 23557933)
- [Plant Extracts co-treated with Resveratrol] results in increased expression of TAX1BP1 mRNA (PMID 23557933)
- [Plant Extracts co-treated with Resveratrol] results in increased expression of TBC1D10A mRNA (PMID 23557933)
- [Plant Extracts co-treated with Resveratrol] results in increased expression of TBC1D12 mRNA (PMID 23557933)
- [Plant Extracts co-treated with Resveratrol] results in decreased expression of TBC1D17 mRNA (PMID 23557933)
- [Plant Extracts co-treated with Resveratrol] results in decreased expression of TBC1D21 mRNA (PMID 23557933)
- [Plant Extracts co-treated with Resveratrol] results in increased expression of TBC1D23 mRNA (PMID 23557933)
- [Plant Extracts co-treated with Resveratrol] results in decreased expression of TBC1D24 mRNA (PMID 23557933)
- [Plant Extracts co-treated with Resveratrol] results in decreased expression of TBC1D26 mRNA (PMID 23557933)
- [Plant Extracts co-treated with Resveratrol] results in decreased expression of TBC1D28 mRNA (PMID 23557933)
- [Plant Extracts co-treated with Resveratrol] results in decreased expression of TBC1D29P mRNA (PMID 23557933)
- [Plant Extracts co-treated with Resveratrol] results in increased expression of TBC1D2B mRNA (PMID 23557933)
- [Plant Extracts co-treated with Resveratrol] results in increased expression of TBC1D31 mRNA (PMID 23557933)
- Resveratrol inhibits the reaction [Oxygen deficiency results in increased expression of TBK1 mRNA] (PMID 23452621)
- [Plant Extracts co-treated with Resveratrol] results in decreased expression of TBX1 mRNA (PMID 23557933)
- [Plant Extracts co-treated with Resveratrol] results in decreased expression of TBX4 mRNA (PMID 23557933)
- [Plant Extracts co-treated with Resveratrol] results in decreased expression of TBX5 mRNA (PMID 23557933)
- [Plant Extracts co-treated with Resveratrol] results in decreased expression of TBX6 mRNA (PMID 23557933)
- [Plant Extracts co-treated with Resveratrol] results in decreased expression of TBXA2R mRNA (PMID 23557933)
- [Plant Extracts co-treated with Resveratrol] results in increased expression of TCAF1 mRNA (PMID 23557933)
- [Plant Extracts co-treated with Resveratrol] results in increased expression of TCEAL6 mRNA (PMID 23557933)
- [Plant Extracts co-treated with Resveratrol] results in decreased expression of TCEANC mRNA (PMID 23557933)
- [Plant Extracts co-treated with Resveratrol] results in increased expression of TCEANC2 mRNA (PMID 23557933)
- [Plant Extracts co-treated with Resveratrol] results in decreased expression of TCERG1L mRNA (PMID 23557933)
- [Plant Extracts co-treated with Resveratrol] results in decreased expression of TCF15 mRNA (PMID 23557933)
- [Coumestrol co-treated with Resveratrol] results in increased expression of TCF19 mRNA (PMID 19167446)
- [Plant Extracts co-treated with Resveratrol] results in decreased expression of TCF21 mRNA (PMID 23557933)
- [Plant Extracts co-treated with Resveratrol] results in decreased expression of TCF3 mRNA (PMID 23557933)
- [Plant Extracts co-treated with Resveratrol] results in decreased expression of TCF7 mRNA (PMID 23557933)
- [Coumestrol co-treated with Resveratrol] results in decreased expression of TCF7L1 mRNA (PMID 19167446)
- [Plant Extracts co-treated with Resveratrol] results in decreased expression of TCP10L mRNA (PMID 23557933)
- [Plant Extracts co-treated with Resveratrol] results in decreased expression of TCP11 mRNA (PMID 23557933)
- [Plant Extracts co-treated with Resveratrol] results in increased expression of TCTN3 mRNA (PMID 23557933)
- [Plant Extracts co-treated with Resveratrol] results in increased expression of TDG mRNA (PMID 23557933)
- [Coumestrol co-treated with Resveratrol] results in increased expression of TDP1 mRNA (PMID 19167446)
- [Plant Extracts co-treated with Resveratrol] results in decreased expression of TDRD10 mRNA (PMID 23557933)
- [Plant Extracts co-treated with Resveratrol] results in increased expression of TDRD7 mRNA (PMID 23557933)
- [Plant Extracts co-treated with Resveratrol] results in decreased expression of TDRG1 mRNA (PMID 23557933)
- [Plant Extracts co-treated with Resveratrol] results in decreased expression of TEAD4 mRNA (PMID 23557933)
- [Plant Extracts co-treated with Resveratrol] results in decreased expression of TEDC2 mRNA (PMID 23557933)
- [Plant Extracts co-treated with Resveratrol] results in decreased expression of TEK mRNA (PMID 23557933)
- [Plant Extracts co-treated with Resveratrol] results in decreased expression of TEKTL1 mRNA (PMID 23557933)
- [Plant Extracts co-treated with Resveratrol] results in increased expression of TENT5A mRNA (PMID 23557933)
- [Coumestrol co-treated with Resveratrol] results in increased expression of TENT5C mRNA (PMID 19167446)
- Resveratrol promotes the reaction [pterostilbene results in decreased expression of TERT mRNA] (PMID 26459286)
- Resveratrol promotes the reaction [pterostilbene results in decreased expression of TERT protein] (PMID 26459286)
- [Plant Extracts co-treated with Resveratrol] results in increased expression of TES mRNA (PMID 23557933)
- [Plant Extracts co-treated with Resveratrol] results in decreased expression of TEX101 mRNA (PMID 23557933)
- [Plant Extracts co-treated with Resveratrol] results in decreased expression of TEX13B mRNA (PMID 23557933)
